# ITGA6+ITGB4
Organism: Homo sapiens
Identifier: complex of P16144_P23229

Regulation collected from pathway and interaction resources:
IGF1 (Insulin-like growth factor 1) acts on ITGA6+ITGB4 [CellChatDB, CellPhoneDB, Cellinker; PMID 28190785, 28873464]
IGF2 (Insulin-like growth factor 2) acts on ITGA6+ITGB4 [CellChatDB, Cellinker; PMID 28190785, 28873464]
LAMA3+LAMB3+LAMC2 complex activates ITGA6+ITGB4 [SIGNOR; PMID 8832392, 9790905]
DOK1 (Docking protein 1) inhibits ITGA6+ITGB4 [SIGNOR; PMID 19118207]
ITGB1BP1 (Integrin beta-1-binding protein 1) inhibits ITGA6+ITGB4 [SIGNOR; PMID 19118207]
LAMA1+LAMB1+LAMC1 complex activates ITGA6+ITGB4 [SIGNOR; PMID 24184828]
LAMB1 (Laminin subunit beta-1) acts on ITGA6+ITGB4 [CellChatDB, Cellinker; PMID 10842354]
LAMC2 (Laminin subunit gamma-2) acts on ITGA6+ITGB4 [CellChatDB, HPMR; PMID 10842354]
NRG1 (Pro-neuregulin-1, membrane-bound isoform) acts on ITGA6+ITGB4 [CellChatDB, CellPhoneDB; PMID 20682778]
TGFBI (Transforming growth factor-beta-induced protein ig-h3) activates ITGA6+ITGB4 [SIGNOR; PMID 26387839]
TLN1 (Talin-1) activates ITGA6+ITGB4 [SIGNOR; PMID 19118207]
Signalling regulators without a cited paper, each acts on ITGA6+ITGB4: LAMA1, LAMA2, LAMA3, LAMA4, LAMA5, LAMB2, LAMB3, LAMC1, LAMC3 [CellChatDB]

Intercellular roles and location: adhesion, cell adhesion, cell surface, cell surface ligand, ecm, extracellular, matrix adhesion, plasma membrane, plasma membrane transmembrane, receptor, transmembrane